9-anthroic acid
Oryctolagus cuniculus, Comparative Toxicogenomics Database, MeSH C010030

9-anthroic acid results in decreased activity of protein:
- CFTR (PMID 15140627)
